Organism: Homo sapiens
Source: UniProt location, features

Members (10):
1. DMPK, HMOX1, HMOX2, KASH5, MAOA, MAOB, MGARP, STX12, SYNE1, SYNE2

Category: Single-pass type IV membrane protein;Cytoplasmic side